# HutC - Moraxellaceae

Organism: Moraxellaceae
Source: RegPrecise 3
Regulator type: Transcription factor
Regulation mode: repressor
Genomes: Psychrobacter sp. PRwf-1 (6 genes); Acinetobacter baumannii AB0057 (8 genes)
Most common sites: TAATTTGTATATACAAAATC, TAATTTGTCTATAGACATAG, TTATTGCTACAGACAAGGAT, GATTTTGTATATACAAATTA, TAACTTGTATATACATGTTT, ATGGATGTATATACAAGTTA

Regulated gene orthologs, most conserved first:
- hutU (Urocanate hydratase (EC 4.2.1.49)): 2 of 2 genomes (PsycPRwf_0852, AB57_3860)
- hutH (Histidine ammonia-lyase (EC 4.3.1.3)): 2 of 2 genomes (PsycPRwf_0850, AB57_3859)
- hutG2 (Formiminoglutamase (EC 3.5.3.8)): 2 of 2 genomes (PsycPRwf_0849, AB57_3856)
- hutI (Imidazolonepropionase (EC 3.5.2.7)): 2 of 2 genomes (PsycPRwf_0848, AB57_3857)
- hutC (Histidine utilization repressor, GntR family): 2 of 2 genomes (PsycPRwf_0853, AB57_3862)
- COG3314 (Predicted histidine uptake transporter): 1 of 2 genomes (PsycPRwf_0851)
- COG1457 (CodB) (Permease, cytosine/purines, uracil, thiamine, allantoin family protein): 1 of 2 genomes (AB57_1739)
- hisT (Histidine transport protein (permease)): 1 of 2 genomes (AB57_3858)
- hutD (Conserved hypothetical protein related to histidine degradation): 1 of 2 genomes (AB57_3861)

Biological process: Histidine utilization
Effector: cis-Urocanic acid
Regulator family: GntR/Others
